GLB1L
Organism: Homo sapiens
Identifier: Q6UWU2
Protein name: Beta-galactosidase-1-like protein

Regulation collected from pathway and interaction resources:
AR (Androgen receptor) regulates transcription of GLB1L [HTRIdb; PMID 20610535]

Intercellular roles and location: ecm, intracellular, secreted